Pathway figure: Outline of HIV-1 env RNA metabolism
Paper: A novel function for Sam68: Enhancement of HIV-1 RNA 3′ end processing. MEREDITH MCLAREN, et al. RNA. 2004 Jul;10(7):1119-1129. PMC1370602, F8

Caption: Outline of HIV-1 env RNA metabolism. Following synthesis, the US/UC form of env RNA has two potential fates: (1) undergoing cleavage and polyadenylation to generate the US/C form or (2) being spliced to produce S/UC RNA. The ESS3 acts at this stage to block both processing events. In contrast, Sam68 selectively promotes the formation of the US/C form of env RNA. Once generated, the S/UC RNA can be further processed by 3′ end cleavage/ polyadenylation to generate S/C RNA that is subsequently transported to the cytoplasm in a Rev-independent fashion. The US/C RNA has two possible fates: (1) undergoing splicing to generate S/C RNA or (2) interacting with Rev and being transported into the cytoplasm through the Crm-1 pathway. Indicated are the identities of the various RNAs observed; unspliced, uncleaved (US/UC); unspliced, cleaved (US/C); spliced, uncleaved (S/UC); spliced, cleaved (S/C).
